Klk1b26 (MGI:MGI:891981)
GO-CAM causal activity model. Organism: Mus musculus.

Annotated activities:
- Klk1b26 acts causally upstream of or within brain renin-angiotensin system [direct assay: PMID 16585392]
- Klk1b26 acts causally upstream of or within zymogen activation [direct assay: PMID 9507064]
- Klk1b26 has peptidase activity [direct assay: PMID 9507064]
Other statements:
- Klk1b26 (located in extracellular region) [direct assay: PMID 1959648]